Possible Homo sapiens genes, matched automatically to the figure's text: CBL, CBS

Caption: The forward and reverse transsulfuration pathway in yeast. Transsulfuration is the metabolic pathway that allows the interconversion of cysteine and methionine through the common intermediates homocysteine and cystathionine. In yeast, both forward and reverse routes are present, which enables the use of either cysteine or methionine as a sulfur source. The forward transsulfuration pathway (dotted grey arrows), which is also found in bacteria and plants, catalyzes the formation of methionine from cysteine, while the reverse transsulfuration pathway of mammals (thick black arrows) leads to the formation of cysteine from methionine. Unlike human and other mammalian CBS enzymes, yeast CBS is haem-independent and its activity is not regulated by S-adenosyl-l-methionine (AdoMet). Abbreviations: CBS, cystathionine β-synthase; CBL, cystathionine β-lyase; CGL, cystathionine γ-lyase; CGS, cystathionine γ-synthase.
Paper: Purification, crystallization and preliminary crystallographic analysis of the catalytic core of cystathionine β-synthase from Saccharomyces cerevisiae . June Ereño-Orbea, et al. Acta Crystallogr F Struct Biol Commun. 2014 Mar 1;70(Pt 3):320-325. PMC3944693, F1
Pathway figure: The forward and reverse transsulfuration pathway in yeast
